Diacylglycerol O-acyltransferase 1 (O-acyltransferase, mdy, UniProt Q7KT52)

Organism: not recorded

Reactions catalysed
11-cis-Retinol + Acetyl-CoA => Retinyl palmitate + Coenzyme A
Vitamin A + Acetyl-CoA => Retinyl ester + Coenzyme A